Target: MTG1
Organism: Homo sapiens
Identifier: Q9BT17
Protein name: Mitochondrial ribosome-associated GTPase 1

Regulation collected from pathway and interaction resources:
- Signalling regulators without a cited paper, each activates MTG1: GNAQ, RGS6, SLC25A22, SOS1 [Cui2007, Wang]
- Binding partners, no direction known: ADCY1 [Cui2007, Wang]; ADCY10 [Cui2007, Wang]; APP [HINT, InnateDB; PMID 21244100, 21832049]; EIF2B1 [Cui2007, Wang]; EIF2S1 [Cui2007, Wang]; EIF2S3 [Cui2007, Wang]; GAA [Cui2007, Wang]; GNAI1 [Cui2007, Wang]; PRNP [Lit-BM-17, SPIKE; PMID 18482256]; PRNP [Lit-BM-17, SPIKE; PMID 18482256]; STRN4 [HPRD, SPIKE; PMID 16169070]

Intercellular roles and location: intracellular